Pathway figure: Bacillibactin biosynthetic pathway of B
Paper: Structure of isochorismate synthase DhbC from Bacillus anthracis . M. J. Domagalski, et al. Acta Crystallogr Sect F Struct Biol Cryst Commun. 2013 Sep 1;69(Pt 9):956-961. PMC3758140, F1

Caption: Bacillibactin biosynthetic pathway of B. anthracis. The reaction catalyzed by isochorismate synthase DhbC is bordered by a red frame.
